The Caulobacter Phage Holin (CauHol) Family (TC 1.E.47)

Transporter Classification Database family. Class 1: Channels/Pores; subclass 1.E: Holins.

The CauHol family consists of several putative holins of 157 - 159 aas with 2 TMSs. They derive from phage specific for Caulobacter species. There were half a dozen such proteins in the NCBI protein database as of March 2013.